DEK (DEK proto-oncogene)
Homo sapiens, OmniPath curated transcription factor targets

Targets, with the resources that list them (5):
- PRDX5 (peroxiredoxin 5): TRRUST; PMID 19229864
- BIRC3 (baculoviral IAP repeat containing 3): TRRUST; PMID 16829531
- HLA-DQB1 (major histocompatibility complex, class II, DQ beta 1): TRRUST; PMID 12823858
- BCL2 (BCL2 apoptosis regulator): TRRUST; PMID 17685435
- CXCL8 (C-X-C motif chemokine ligand 8): TRRUST; PMID 16829531
